Organism: Mus musculus

Ligands in cell-cell communication lists:
1. H2-K1|H2-D1|H2-Q4|H2-Q7|H2-Q10: listed by Baccin 2020; membrane ligand; curators' verdict: correct; KEGG map 04650

Receptor: Klra4
Protein name: Killer cell lectin-like receptor 4